[Protein]-3-O-(N-acetyl-D-glucosaminyl)-L-serine (cpd21046) in ModelSEED biochemistry

formula C12H19N3O8R2, charge 0; SMILES *NC(=O)[C@H](CO[C@@H]1O[C@H](CO)[C@@H](O)[C@H](O)[C@H]1NC(C)=O)NC(*)=O

Synonyms: [Protein]-3-O-(N-acetyl-beta-D-glucosaminyl)-L-serine

KEGG C19802

Formed in:
- UDP-N-acetylglucosamine + [Protein]-L-serine <=> UDP + H+ + [Protein]-3-O-(N-acetyl-D-glucosaminyl)-L-serine (rxn16520, EC 2.4.1.255)
Consumed in:
- H2O + [Protein]-3-O-(N-acetyl-D-glucosaminyl)-L-serine <=> N-Acetyl-D-glucosamine + [Protein]-L-serine (rxn16515, EC 3.2.1.169)
- H2O + [Protein]-3-O-(N-acetyl-D-glucosaminyl)-L-serine <=> N-Acetyl-beta-D-glucosamine + [Protein]-L-serine (rxn16516, EC 3.2.1.169)